Reaction: UDP + sucrose = D-fructose + UDP-D-glucose
Not balanced or not checked.
Compounds:
- UDP (MNXM1102130; keggG:G10619)
- sucrose (MNXM1104180; chebi:17992), C12H22O11, charge 0, SMILES OC[C@H]1O[C@@](CO)(O[C@H]2O[C@H](CO)[C@@H](O)[C@H](O)[C@H]2O)[C@@H](O)[C@@H]1O
- D-fructose (MNXM1363862; chebi:37721), C6H12O6, charge 0, SMILES OC[C@H]1OC(O)(CO)[C@@H](O)[C@@H]1O
- UDP-D-glucose (MNXM739642; keggG:G10608)

The same reaction in each source database:
- KEGG: UDP-D-glucose + D-Fructose <=> Sucrose + UDP

Names: UDP-glucose:D-fructose 2-alpha-D-glucosyltransferase; sucrose synthase
EC numbers: 2.4.1.13 (sucrose synthase)
Source identifiers: KEGG R06036
MetaNetX MNXR152280
